Ortholog: ATP-dependent DNA helicase 2 subunit 2
KEGG ortholog K10885
Symbol: XRCC5, KU80, G22P2

Pathways
  Non-homologous end-joining (map03450)

Functional classification
  KEGG Orthology (KO) > Brite Hierarchies > Protein families: genetic information processing > DNA repair and recombination proteins
  DNA repair and recombination proteins > Eukaryotic type > DSBR (double strand breaks repair) > NHEJ (non-homologous end-joining) > DNA-PK complex

Genes in model organisms
  Homo sapiens (human): XRCC5
  Mus musculus (house mouse): Xrcc5
  Drosophila melanogaster (fruit fly): Ku80
  Caenorhabditis elegans (nematode): cku-80
  Saccharomyces cerevisiae (budding yeast): YKU80
  Arabidopsis thaliana (thale cress): KU80
  Rattus norvegicus (rat): Xrcc5
  Danio rerio (zebrafish): 141374965, xrcc5
  Schizosaccharomyces pombe (fission yeast): pku80
  Oryza sativa japonica (Japanese rice): KU80

References
  Roberts SA et al. Ku is a 5'-dRP/AP lyase that excises nucleotide damage near broken ends. Nature 464:1214-7 (2010) doi:10.1038/nature08926
  Bertuch AA and Lundblad V. The Ku heterodimer performs separable activities at double-strand breaks and chromosome termini. Mol Cell Biol 23:8202-15 (2003) doi:10.1128/MCB.23.22.8202-8215.2003
